MNXR161378: Phospholipid: diacylglycerol acyltransferase (16:1(9Z)/16:1(9Z)/16:1(9Z))

Reaction: 1-22:6(4Z,7Z,10Z,13Z,16Z,19Z)-2-lysophosphatidylcholine + Triacylglycerol (16:1(9Z)/16:1(9Z)/16:1(9Z)) = Phosphatidylcholine(22:6(4Z,7Z,10Z,13Z,16Z,19Z)/16:1(9Z)) + 1,2-Diacyl-sn-glycerol (dihexadec-9-enoyl, n-C16:1)
Not balanced or not checked.

The same reaction in each source database:
- BiGG PLDAGAT_HDE_HDE_HDE_PC_7_c (Phospholipid: diacylglycerol acyltransferase (16:1(9Z)/16:1(9Z)/16:1(9Z))): 1-22:6(4Z,7Z,10Z,13Z,16Z,19Z)-2-lysophosphatidylcholine + Triacylglycerol (16:1(9Z)/16:1(9Z)/16:1(9Z)) = 1,2-Diacyl-sn-glycerol (dihexadec-9-enoyl, n-C16:1) + Phosphatidylcholine(22:6(4Z,7Z,10Z,13Z,16Z,19Z)/16:1(9Z))
